Pathway: tetrahydrofolate interconversion
Organism: Bacillus cytotoxicus (strain DSM 22905 / CIP 110041 / 391-98 / NVH 391-98)

Class: One-carbon metabolism

Member: Bifunctional protein FolD, gene folD (Bcer98_2874), UniProt A7GSJ9, EC 1.5.1.5, 3.5.4.9
  (6R)-5,10-methylene-5,6,7,8-tetrahydrofolate + NADP(+) = (6R)-5,10-methenyltetrahydrofolate + NADPH [RHEA:22812]
  (6R)-5,10-methenyltetrahydrofolate + H2O = (6R)-10-formyltetrahydrofolate + H(+) [RHEA:23700]
  Function: Catalyzes the oxidation of 5,10-methylenetetrahydrofolate to 5,10-methenyltetrahydrofolate and then the hydrolysis of 5,10-methenyltetrahydrofolate to 10-formyltetrahydrofolate.
  Evidence for the pathway: by sequence model
Member: Serine hydroxymethyltransferase, gene glyA (Bcer98_3835), UniProt A7GV66, EC 2.1.2.1
  (6R)-5,10-methylene-5,6,7,8-tetrahydrofolate + glycine + H2O = (6S)-5,6,7,8-tetrahydrofolate + L-serine [RHEA:15481]
  Cofactors: pyridoxal 5'-phosphate
  Location: Cytoplasm
  Evidence for the pathway: by sequence model
